A compound

Properties
Sequence: Ala Tyr Arg Pro Ser Glu Thr Leu Cys Gly Gly Glu Leu Val Asp Thr Leu Gln Phe Val Cys Gly Asp Arg Gly Phe Tyr Phe Ser Arg Pro Ala Ser Arg Val Ser Arg Arg Ser Arg Gly Ile Val Glu Glu Cys Cys Phe Arg Ser Cys Asp Leu Ala Leu Leu Glu Thr Tyr Cys Ala Thr Pro Ala Lys Ser Glu
Type: Peptide
Organism: Homo sapiens

Classification
Compounds with biological roles > Hormones and transmitters > Peptide hormones > Insulin-like growth factor 2
Bioactive peptides > Pancreatic peptides > Insulin / C-peptide

This compound is Insulin-like growth factor II.
KEGG compound C16132
Also called: Somatomedin A

Cross-references
PubChem: 47205442
ChEBI: 80344
NIKKAJI: J2.798.345F
